Organism: Shewanella baltica (strain OS195)

Sub-pathway: L-leucine from 3-methyl-2-oxobutanoate
Step 1 of 4: 2-isopropylmalate synthase, gene leuA (Sbal195_0397), UniProt A9KY13, EC 2.3.3.13
  3-methyl-2-oxobutanoate + acetyl-CoA + H2O = (2S)-2-isopropylmalate + CoA + H(+) [RHEA:21524]
  Cofactors: Mn(2+)
  Location: Cytoplasm
  Evidence for the pathway: by sequence model
Step 2 of 4: 3-isopropylmalate dehydratase large subunit, gene leuC (Sbal195_0399), UniProt A9KY15, EC 4.2.1.33
  (2R,3S)-3-isopropylmalate = (2S)-2-isopropylmalate [RHEA:32287]
  Cofactors: [4Fe-4S] cluster
  Function: Catalyzes the isomerization between 2-isopropylmalate and 3-isopropylmalate, via the formation of 2-isopropylmaleate.
  Evidence for the pathway: by sequence model
Step 2 of 4: 3-isopropylmalate dehydratase small subunit, gene leuD (Sbal195_0400), UniProt A9KY16, EC 4.2.1.33
  (2R,3S)-3-isopropylmalate = (2S)-2-isopropylmalate [RHEA:32287]
  Evidence for the pathway: by sequence model

Pathway: L-leucine biosynthesis (amino-acid biosynthesis) in Shewanella baltica (strain OS195).
